protein-methionine-S-oxide reductase (MsrA) (EC 1.8.4.11): catalytic mechanism

Peptide methionine sulfoxide reductase (MsrA) reverses the oxidative damage to both free methionine and methionine within a protein by catalysing the metal/cofactor independent reduction of the sulphoxide moiety. The reducing equivalents are provided by either DTT or a thioredoxin-regenerating system. The structure of MrsA is of a mixed alpha/beta type, with a two-layer alpha-beta sandwich motif at its core. Methionine oxidation is a serious problem for cells. It can lead to inviability of the cells if it goes on unchecked, and even in systems where MsrA s present methionine oxidation is still a major cause of random cell damage and has been implicated in a variety of neuro-generative deceases, emphysema, cataractogenesis, rheumatoid arthritis and other general ageing processes.
Reference protein: Mitochondrial peptide methionine sulfoxide reductase, MSRA (P54149) of Bos taurus (Bovine)
Reaction: L-methionine (S)-S-oxide residue (CHEBI:44120) + 2 L-cysteine residue (CHEBI:29950) => L-methionine residue (CHEBI:16044) + water (CHEBI:15377) + L-cystine residue (CHEBI:50058)

Catalytic residues:
- Cys218 (Cys218 in PDB 1fva chain A, CATH 3.30.1060.10): electrofuge, electrophile, hydrogen bond donor, nucleofuge, nucleophile, proton acceptor, proton donor, proton relay
- Asp150 (Asp150 in PDB 1fva chain A, CATH 3.30.1060.10): proton acceptor, proton donor, proton relay
- Tyr103 (Tyr103 in PDB 1fva chain A, CATH 3.30.1060.10): electrostatic stabiliser, hydrogen bond donor, proton acceptor, proton donor
- Cys72 (Cys72 in PDB 1fva chain A, CATH 3.30.1060.10): covalently attached, electrofuge, electrophile, nucleofuge, nucleophile
- Glu115 (Glu115 in PDB 1fva chain A, CATH 3.30.1060.10): electrostatic stabiliser, hydrogen bond acceptor, hydrogen bond donor, proton acceptor, proton donor
- Tyr155 (Tyr155 in PDB 1fva chain A, CATH 3.30.1060.10): electrostatic stabiliser, hydrogen bond donor
- Cys227 (Cys227 in PDB 1fva chain A, CATH 3.30.1060.10): electrofuge, electrophile, hydrogen bond donor, nucleofuge, nucleophile, proton acceptor, proton donor

Mechanism proposal 1 (rating 3 of 3): In this proposal, the oxygen atom on the sulfenic acid is derived from a water molecule rather than methionine sulfoxide. Computational studies suggest that this proposal is the more likely. The reaction is initiated by Glu115 donating a proton to the sulfoxide, and the protonated hydroxyl sulfonium intermediate is stabilised by hydrogen bonding with Tyr103 and Tyr155.Nucleophilic attack of the hydroxyl sulfonium intermediate by the thiolate of Cys72 forms the sulfurane intermediate. Tyr103 then donates a proton to the hydroxyl sulfonium intermediate, at which point a water molecule is eliminated. Another water molecule, seen in several crystal structures of MsrA is sited 2.8 Å from Cys72 on the opposite side from the bound substrate. This location places it in perfect position to react with the sulfonium intermediate to form the sulfenic acid on Cys72 and release Met as a product. After the release of Met, the Cys72 sulfenic acid form can be reduced back to the thiolate by reducing agents, including thioredoxin, the C-terminal resolving cysteines or DTT.
Step 1. Cys72 initiates a nucleophilic attack on the sulfoxide group, which abstracts a proton from Glu115.
Step 2. The new hydroxyl group abstracts a proton from Tyr103, making it a better leaving group.
Step 3. Water is eliminated.
Step 4. An active site water, activated through a proton relay involving Asp150 and Cys218 initiates a nucleophilic attack on the sulfur of Cys72, eliminating the methionine product.
Step 5. Another water molecule abstracts a proton from Asp150, which in turn abstracts the proton from Cys218.
Step 6. The activated Cys218 attacks Cys72, eliminating a water molecule, which in turn abstracts a proton from Asp150.
Step 7. Cys227 initiates a nucleophilic attack on Cys218 in a substitution reaction, eliminating Cys72.
Step 8. Cys218 deprotonates one of the thiols of thioredoxin, which initiates a nucleophilic attack on Cys227 in a substitution reaction, eliminating Cys218.
Step 9. Cys227 deprotonates the second thiol of thioredoxin, which initiates a nucleophilic attack on the sulfur of the thioredoxin that is covalently attached to Cys227 in a substitution reaction, eliminating Cys227.
Step 10. Inferred return step to regenerate the starting protonation states of the active site.
Chemical components: bimolecular nucleophilic addition, enzyme-substrate complex formation, inferred reaction step, native state of enzyme regenerated, bimolecular nucleophilic substitution, bimolecular homolytic substitution, proton relay, enzyme-substrate complex cleavage, dehydration, elimination (not covered by the Ingold mechanisms), proton transfer
References: A Molecular Dynamics and Quantum Mechanics/Molecular Mechanics Study of the Catalytic Reductase Mechanism of Methionine Sulfoxide Reductase A: Formation and Reduction of a Sulfenic Acid (PMID:23418817); Methionine sulfoxide reductase A is a stereospecific methionine oxidase (PMID:21670260); Theoretical Study of the Reduction Mechanism of Sulfoxides by Thiols (PMID:16774207); Kinetic Characterization of the Chemical Steps Involved in the Catalytic Mechanism of Methionine Sulfoxide Reductase A from Neisseria meningitidis (PMID:12954610); A Sulfenic Acid Enzyme Intermediate Is Involved in the Catalytic Mechanism of Peptide Methionine Sulfoxide Reductase fromEscherichia coli (PMID:10964927); Crystal Structure of the Escherichia coli Peptide Methionine Sulphoxide Reductase at 1.9 Å Resolution (PMID:11080639)

Mechanism proposal 2 (rating 1 of 3): In this proposal, direct formation of the Cys218-Cys72 bond results in the elimination of methionine and water. Cys72 is activated and stabilised as the thiolate anion due to its located at the positive end of the alpha helix dipole. Nuceleophilic attack on the sulfur atom of Met(O) by Cys72 may be encouraged by simultaneous proton transfer from Glu115. The resulting tetravalent sulfur intermediate is stabilised by interactions with Tyr103, Glu115 ad Tyr115. A proton is transfer from Cys218 to the intermediate. This allows Cys218 to act as the second nucleophile at Cys72, resulting in the loss of water and the collapse of the intermediate to the sulphide form of methionine. The final stages of the reaction proceed via a thiol-disulfide exchange in which Cys227 nucleophilically attacks Cys218, breaking the disulfide bond between Cys227 and Cys72, and forming a new one between Cys218 and Cys227. Finally, either a DTT or a thioredoxin-regenerating system then restore the active site to its fully reduced state.
Step 1. Cys72 initiates a nucleophilic attack on the sulfoxide in an addition reaction with concomitant deprotonation of Glu115. Cys72 is activated and stabilised as a thiolate anion due to its location at the positive end of the alpha1 helix dipole.
Step 2. The hydroxyl group of the intermediate abstracts a proton from Tyr103.
Step 3. Asp150 (inferred) abstracts the proton from Cys218, which initiates a nucleophilic attack on Cys72, eliminating water and methioinine.
Step 4. Cys227 initiates a nucleophilic attack on Cys218 in a substitution reaction, eliminating Cys72.
Step 5. Cys218 deprotonates one of the thiols of thioredoxin, which initiates a nucleophilic attack on Cys227 in a substitution reaction, eliminating Cys218.
Step 6. Cys227 deprotonates the second thiol of thioredoxin, which initiates a nucleophilic attack on the sulfur of the thioredoxin that is covalently attached to Cys227 in a substitution reaction, eliminating Cys227.
Step 7. In an inferred return step, several water molecules act as general acid/bases to return the active site to its starting protonation state.
Chemical components: bimolecular nucleophilic addition, enzyme-substrate complex formation, inferred reaction step, native state of enzyme regenerated, bimolecular nucleophilic substitution, enzyme-substrate complex cleavage, dehydration, proton transfer
References: Crystal Structure of the Escherichia coli Peptide Methionine Sulphoxide Reductase at 1.9 Å Resolution (PMID:11080639); A Sulfenic Acid Enzyme Intermediate Is Involved in the Catalytic Mechanism of Peptide Methionine Sulfoxide Reductase fromEscherichia coli (PMID:10964927); Structure and Mechanism of Peptide Methionine Sulfoxide Reductase, an “Anti-Oxidation” Enzyme†,‡ (PMID:11063566); Thiol-disulfide exchange is involved in the catalytic mechanism of peptide methionine sulfoxide reductase (PMID:10841552)
